One subsystem of iSSON_1240, a genome-scale metabolic model of Shigella sonnei Ss046: 4 reactions and 2 genes.

- 0.000223 10-Formyltetrahydrofolate [cytosol] + 0.000223 2-Demethylmenaquinol 8 [cytosol] + 2.5e-05 [2Fe-2S] iron-sulfur cluster [cytosol] + 0.000248 [4Fe-4S] iron-sulfur cluster [cytosol] + 0.000223 5-Methyltetrahydrofolate [cytosol] + 0.000279 Acetyl-CoA [cytosol] + 0.000223 Adenosylcobalamin [cytosol] + 0.499149 L-Alanine [cytosol] + 0.000223 S-Adenosyl-L-methionine [cytosol] + 0.28742 L-Arginine [cytosol] + 0.234232 L-Asparagine [cytosol] + 0.234232 L-Aspartate [cytosol] + 54.12 ATP [cytosol] + 0.000116 Bis-molybdopterin guanine dinucleotide [cytosol] + 2e-06 Biotin [cytosol] + 0.004952 Calcium [cytosol] + 0.000223 Chorismate [cytosol] + 0.004952 Chloride [cytosol] + 0.002944 Cardiolipin (tetrahexadecanoyl, n-C16:0) [periplasm] + 0.00229 Cardiolipin (tetrahexadec-9-enoyl, n-C16:1) [periplasm] + 0.00118 Cardiolipin (tetraoctadec-11-enoyl, n-C18:1) [periplasm] + 0.000168 CoA [cytosol] + 2.4e-05 Co2+ [cytosol] + 0.008151 Core oligosaccharide lipid A [extracellular space] + 0.129799 CTP [cytosol] + 0.000674 Copper [cytosol] + 0.088988 L-Cysteine [cytosol] + 0.024805 DATP [cytosol] + 0.025612 DCTP [cytosol] + 0.025612 DGTP [cytosol] + 0.024805 DTTP [cytosol] + 0.000223 Enterochelin [cytosol] + 0.000223 FAD [cytosol] + 0.006388 Fe2+ [cytosol] + 0.007428 Iron (Fe3+) [cytosol] + 0.255712 L-Glutamine [cytosol] + 0.255712 L-Glutamate [cytosol] + 0.595297 Glycine [cytosol] + 0.154187 Glycogen [cytosol] + 0.000223 Reduced glutathione [cytosol] + 0.209121 GTP [cytosol] + 48.7529 H2O [cytosol] + 0.000223 Heme O [cytosol] + 0.092056 L-Histidine [cytosol] + 0.282306 L-Isoleucine [cytosol] + 0.18569 Potassium [cytosol] + 0.437778 L-Leucine [cytosol] + 3e-06 Lipoate (protein bound) [cytosol] + 0.333448 L-Lysine [cytosol] + 3.1e-05 Malonyl CoA [cytosol] + 0.149336 L-Methionine [cytosol] + 0.008253 Magnesium [cytosol] + 0.000223 5,10-Methylenetetrahydrofolate [cytosol] + 0.000658 Manganese [cytosol] + 7e-06 Molybdate [cytosol] + 7e-06 Molybdopterin cytosine dinucleotide [cytosol] + 7e-06 Molybdopterin guanine dinucleotide [cytosol] + 0.000223 Menaquinol 8 [cytosol] + 0.001345 Two linked disacharide tripeptide murein units (uncrosslinked, middle of chain) [periplasm] + 0.000605 Two disacharide linked murein units, tripeptide crosslinked tetrapeptide (A2pm->D-ala) (middle of chain) [periplasm] + 0.005381 Two linked disacharide tetrapeptide murein units (uncrosslinked, middle of chain) [periplasm] + 0.005448 Two disacharide linked murein units, tetrapeptide corsslinked tetrapeptide (A2pm->D-ala) (middle of chain) [periplasm] + 0.000673 Three disacharide linked murein units (tetrapeptide crosslinked tetrapeptide (A2pm->D-ala) & tetrapeptide corsslinked tetrapeptide (A2pm->D-ala)) (middle of chain) [periplasm] + 0.001787 NAD+ [cytosol] + 4.5e-05 NADH [cytosol] + 0.000112 NADP+ [cytosol] + 0.000335 NADPH [cytosol] + 0.012379 Ammonium [cytosol] + 0.000307 Nickel [cytosol] + 0.012366 Phosphatidylethanolamine (dihexadecanoyl, n-C16:0) [cytosol] + 0.031798 Phosphatidylethanolamine (dihexadecanoyl, n-C16:0) [periplasm] + 0.009618 Phosphatidylethanolamine (dihexadec-9enoyl, n-C16:1) [cytosol] + 0.024732 Phosphatidylethanolamine (dihexadec-9enoyl, n-C16:1) [periplasm] + 0.004957 Phosphatidylethanolamine (dioctadec-11-enoyl, n-C18:1) [cytosol] + 0.012747 Phosphatidylethanolamine (dioctadec-11-enoyl, n-C18:1) [periplasm] + 0.005707 Phosphatidylglycerol (dihexadecanoyl, n-C16:0) [cytosol] + 0.004892 Phosphatidylglycerol (dihexadecanoyl, n-C16:0) [periplasm] + 0.004439 Phosphatidylglycerol (dihexadec-9-enoyl, n-C16:1) [cytosol] + 0.003805 Phosphatidylglycerol (dihexadec-9-enoyl, n-C16:1) [periplasm] + 0.002288 Phosphatidylglycerol (dioctadec-11-enoyl, n-C18:1) [cytosol] + 0.001961 Phosphatidylglycerol (dioctadec-11-enoyl, n-C18:1) [periplasm] + 0.180021 L-Phenylalanine [cytosol] + 0.000223 Protoheme [cytosol] + 0.214798 L-Proline [cytosol] + 0.03327 Putrescine [cytosol] + 0.000223 Pyridoxal 5'-phosphate [cytosol] + 0.000223 Ubiquinol-8 [cytosol] + 0.000223 Riboflavin [cytosol] + 0.209684 L-Serine [cytosol] + 0.000223 Siroheme [cytosol] + 0.004126 Sulfate [cytosol] + 0.006744 Spermidine [cytosol] + 9.8e-05 Succinyl-CoA [cytosol] + 0.000223 5,6,7,8-Tetrahydrofolate [cytosol] + 0.000223 Thiamine diphosphate [cytosol] + 0.246506 L-Threonine [cytosol] + 0.055234 L-Tryptophan [cytosol] + 0.133993 L-Tyrosine [cytosol] + 5.5e-05 Undecaprenyl diphosphate [cytosol] + 0.140101 UTP [cytosol] + 0.411184 L-Valine [cytosol] + 0.000324 Zinc [cytosol] -> 53.95 ADP [cytosol] + 53.95 H+ [cytosol] + 53.9459 Phosphate [cytosol] + 0.749831 Diphosphate [cytosol]. E. coli biomass objective function (iJO1366) - WT - with 53.95 GAM estimate, no gene assigned.
- 0.000223 10-Formyltetrahydrofolate [cytosol] + 2.6e-05 [2Fe-2S] iron-sulfur cluster [cytosol] + 0.000223 2-Octaprenyl-6-hydroxyphenol [cytosol] + 0.00026 [4Fe-4S] iron-sulfur cluster [cytosol] + 0.513689 L-Alanine [cytosol] + 0.000223 S-Adenosyl-L-methionine [cytosol] + 0.295792 L-Arginine [cytosol] + 0.241055 L-Asparagine [cytosol] + 0.241055 L-Aspartate [cytosol] + 54.1248 ATP [cytosol] + 0.000122 Bis-molybdopterin guanine dinucleotide [cytosol] + 2e-06 Biotin [cytosol] + 0.005205 Calcium [cytosol] + 0.005205 Chloride [cytosol] + 0.000576 CoA [cytosol] + 2.5e-05 Co2+ [cytosol] + 0.133508 CTP [cytosol] + 0.000709 Copper [cytosol] + 0.09158 L-Cysteine [cytosol] + 0.026166 DATP [cytosol] + 0.027017 DCTP [cytosol] + 0.027017 DGTP [cytosol] + 0.026166 DTTP [cytosol] + 0.000223 FAD [cytosol] + 0.006715 Fe2+ [cytosol] + 0.007808 Iron (Fe3+) [cytosol] + 0.26316 L-Glutamine [cytosol] + 0.26316 L-Glutamate [cytosol] + 0.612638 Glycine [cytosol] + 0.215096 GTP [cytosol] + 48.6015 H2O [cytosol] + 0.094738 L-Histidine [cytosol] + 0.290529 L-Isoleucine [cytosol] + 0.195193 Potassium [cytosol] + 0.019456 KDO(2)-lipid IV(A) [extracellular space] + 0.450531 L-Leucine [cytosol] + 0.343161 L-Lysine [cytosol] + 0.153686 L-Methionine [cytosol] + 0.008675 Magnesium [cytosol] + 0.000223 5,10-Methylenetetrahydrofolate [cytosol] + 0.000691 Manganese [cytosol] + 7e-06 Molybdate [cytosol] + 0.013894 Two disacharide linked murein units, pentapeptide crosslinked tetrapeptide (A2pm->D-ala) (middle of chain) [periplasm] + 0.001831 NAD+ [cytosol] + 0.000447 NADP+ [cytosol] + 0.013013 Ammonium [cytosol] + 0.000323 Nickel [cytosol] + 0.017868 Phosphatidylethanolamine (dihexadecanoyl, n-C16:0) [cytosol] + 0.045946 Phosphatidylethanolamine (dihexadecanoyl, n-C16:0) [periplasm] + 0.054154 Phosphatidylethanolamine (dihexadec-9enoyl, n-C16:1) [cytosol] + 0.02106 Phosphatidylethanolamine (dihexadec-9enoyl, n-C16:1) [periplasm] + 0.185265 L-Phenylalanine [cytosol] + 0.000223 Protoheme [cytosol] + 0.221055 L-Proline [cytosol] + 0.000223 Pyridoxal 5'-phosphate [cytosol] + 0.000223 Riboflavin [cytosol] + 0.215792 L-Serine [cytosol] + 0.000223 Siroheme [cytosol] + 0.004338 Sulfate [cytosol] + 0.000223 5,6,7,8-Tetrahydrofolate [cytosol] + 0.000223 Thiamine diphosphate [cytosol] + 0.253687 L-Threonine [cytosol] + 0.056843 L-Tryptophan [cytosol] + 0.137896 L-Tyrosine [cytosol] + 5.5e-05 Undecaprenyl diphosphate [cytosol] + 0.144104 UTP [cytosol] + 0.423162 L-Valine [cytosol] + 0.000341 Zinc [cytosol] -> 53.95 ADP [cytosol] + 53.95 H+ [cytosol] + 53.9457 Phosphate [cytosol] + 0.773903 Diphosphate [cytosol]. E. coli biomass objective function (iJO1366) - core - with 53.95 GAM estimate, no gene assigned.
- ATP + H2O -> ADP + H+ + Phosphate in the cytosol. ATP maintenance requirement (EC 3.6.1.5, 3.6.3.34, 3.6.3.20, 3.6.3.53, 3.6.3.8, 3.6.3.32, 3.6.4.12, 3.6.3.48, 3.6.3.40, 3.6.3.9, 3.6.3.23, 3.6.3.22, 3.6.3.54, 3.6.3.1, 3.6.1.8, 3.6.3.29, 3.6.3.17, 3.6.3.50, 3.6.3.39, 3.6.3.19, 3.6.3.4, 3.6.3.35, 3.6.3.16, 3.6.4.4, 3.6.3.37, 3.6.4.8, 3.6.3.31, 3.6.3.6, 3.6.4.5, 3.6.3.52, 3.6.3.2, 3.6.3.14, 3.6.3.51, 3.6.3.25, 3.6.3.38, 3.6.3.33, 3.6.3.43, 3.6.4.10, 3.6.4.13, 3.6.3.3, 3.6.3.10, 3.6.3.24, 3.6.3.44, 3.6.3.15, 3.6.3.5, 3.6.1.3, 3.6.1.15, 3.6.4.2, 3.6.4.3, 3.6.3.42, 3.6.3.11, 3.6.3.28, 3.6.3.30, 3.6.4.1, 3.6.4.11, 3.6.3.47, 3.6.4.6, 3.6.3.36, 3.6.3.21, 3.6.3.12, 3.6.3.18, 3.6.3.26, 3.6.3.27, 3.6.3.7, 3.6.4.9, 3.6.4.7, 3.6.3.46, 3.6.3.41, 3.6.3.49), no gene assigned.
- ATP + H2O -> ADP + H+ + Phosphate in the cytosol. Nucleoside-triphosphatase (ATP) (EC 3.6.1.5, 3.6.3.34, 3.6.3.20, 3.6.3.53, 3.6.3.8, 3.6.3.32, 3.6.4.12, 3.6.3.48, 3.6.3.40, 3.6.3.9, 3.6.3.23, 3.6.3.22, 3.6.3.54, 3.6.3.1, 3.6.1.8, 3.6.3.29, 3.6.3.17, 3.6.3.50, 3.6.3.39, 3.6.3.19, 3.6.3.4, 3.6.3.35, 3.6.3.16, 3.6.4.4, 3.6.3.37, 3.6.4.8, 3.6.3.31, 3.6.3.6, 3.6.4.5, 3.6.3.52, 3.6.3.2, 3.6.3.14, 3.6.3.51, 3.6.3.25, 3.6.3.38, 3.6.3.33, 3.6.3.43, 3.6.4.10, 3.6.4.13, 3.6.3.3, 3.6.3.10, 3.6.3.24, 3.6.3.44, 3.6.3.15, 3.6.3.5, 3.6.1.3, 3.6.1.15, 3.6.4.2, 3.6.4.3, 3.6.3.42, 3.6.3.11, 3.6.3.28, 3.6.3.30, 3.6.4.1, 3.6.4.11, 3.6.3.47, 3.6.4.6, 3.6.3.36, 3.6.3.21, 3.6.3.12, 3.6.3.18, 3.6.3.26, 3.6.3.27, 3.6.3.7, 3.6.4.9, 3.6.4.7, 3.6.3.46, 3.6.3.41, 3.6.3.49), encoded by ybeW [SSON_0604] or yjeQ [SSON_4346].

Subsystem: Biomass and maintenance functions